Tamoxifen
Danio rerio, Comparative Toxicogenomics Database, MeSH D013629

Tamoxifen results in increased expression of mRNA:
- ap1s1, baxa, calm2a, capn3b, capn7, casp8, casp9, cdh1, cdh11, cdkn1a, cyp19a1b, cyp1a, epcam, esr2a, fosab, hif1aa, hif1al2, igf1, igf2b, igfbp1a, igfbp1b, jun, mmp13a.1, mmp13b, mmp17a, mmp9, nfkb2, timp2b, tnfa, tnfb, tp53, vegfaa, vegfab (PMID 26908177)

Tamoxifen results in decreased expression of mRNA:
- aifm1, calm3a, capns1a, cdk2, fgf7, hif1al, mitfa, mmp11a, mmp15a, mmp2, prkcba, prkcbb, tbxtb, tgfb3, timp2a (PMID 26908177)

Tamoxifen results in increased expression of:
- ar, cyp19a1b, cyp1a, cyp1c2, cyp3a65, esr1, gpx1a, gsr, gstp1.2, hsd3b1, krt17 (PMID 26584595)

Tamoxifen affects the expression of mRNA:
- esr1, vtg1, vtg2 (PMID 20044124)

Tamoxifen results in increased expression of protein:
- ccnb1 (PMID 16336677)
- mmp13a.1 (PMID 26908177)

Tamoxifen results in decreased expression of:
- vtg1 (PMID 26584595)

Interactions in context:
- Tamoxifen inhibits the reaction [Estradiol results in increased expression of CYP19A1B mRNA] (PMID 26908177)
- SR 11302 inhibits the reaction [Tamoxifen results in increased expression of IGFBP1A mRNA] (PMID 26908177)
- SR 11302 inhibits the reaction [Tamoxifen results in increased expression of MMP13A mRNA] (PMID 26908177)
- SR 11302 inhibits the reaction [Tamoxifen results in increased expression of MMP9 mRNA] (PMID 26908177)
- Tamoxifen binds to and results in decreased activity of THRB protein (PMID 33049310)
- Tamoxifen inhibits the reaction [Estradiol results in increased expression of VTG1 mRNA] (PMID 19371759, 26908177)
- Tamoxifen inhibits the reaction [Estradiol results in increased expression of VTG1 protein] (PMID 19371759)

Effects on cell and tissue processes:
- Tamoxifen affects embryonic organ development, in Embryo, Nonmammalian, Spine (PMID 25663337)
- Tamoxifen affects embryonic organ development, in Embryo, Nonmammalian, Liver (PMID 25663337)
- Tamoxifen results in increased heart contraction, in Embryo, Nonmammalian (PMID 25663337)
- Tamoxifen promotes the reaction [Trinitrobenzenesulfonic Acid results in increased hydrogen peroxide biosynthetic process], in Embryo, Nonmammalian (PMID 36716863)
